MNXR149522: (gibberellin-1),2-oxoglutarate:oxygen oxidoreductase (2beta-hydroxylating)

Reaction: Gibberellin A8 (MNXM1364211) = gibberellin A8-catabolite (MNXM8627)
Not balanced or not checked.
Compounds:
- Gibberellin A8 (MNXM1364211; keggC:C03579), C19H24O7, charge 0, SMILES C=C1C[C@]23C[C@@]1(O)CC[C@H]2[C@@]12C[C@H](O)[C@H](O)[C@](C)(C(=O)O1)[C@H]2[C@@H]3C(=O)O
- gibberellin A8-catabolite (MNXM8627; chebi:29604), C19H22O7, charge 0, SMILES C=C1C[C@]23C[C@@]1(O)CC[C@H]2C1=CC(=O)[C@H](O)[C@@](C)(C(=O)O)[C@H]1[C@@H]3C(=O)O
EC numbers: 1.14.11.13 (gibberellin 2beta-dioxygenase)

The same reaction in each source database:
- KEGG R06345 ((gibberellin-1),2-oxoglutarate:oxygen oxidoreductase (2beta-hydroxylating)): Gibberellin A8 <=> Gibberellin A8-catabolite
- ModelSEED rxn04218 ((gibberellin-1),2-oxoglutarate:oxygen oxidoreductase (2beta-hydroxylating); (2beta-hydroxylating); (gibberellin-1),2-oxoglutarate:oxygen oxidoreductase; R06345): Gibberellin A8 = 3 H+ + Gibberellin A8-catabolite
